# White sponge nevus
KEGG disease H00724
Category: Congenital malformation

White sponge nevus is a benign autosomal dominant disorder affecting non-cornifying stratified squamous epithelia with white spongy plaques in the mouth. Mutations in KRT4 and KRT13, which are expressed in the mucosal non-cornifying stratified epithelia, are associated with the disease.

Genes:
* (WSN1) KRT4 (keratin 4)
* (WSN2) KRT13 (keratin 13)

Classification:
* Human diseases in ICD-11 classification > 13 Diseases of the digestive system > Diseases or disorders of orofacial complex > DA02  Miscellaneous specified disorders of lips or oral mucosa

Cross-references:
* ICD-11: DA02.0
* MeSH: D053529
* OMIM: 193900 615785

References:
* Smith F. The molecular genetics of keratin disorders. Am J Clin Dermatol 4:347-64 (2003) doi:10.2165/00128071-200304050-00005
* Corden LD and McLean WH. Human keratin diseases: hereditary fragility of specific epithelial tissues. Exp Dermatol 5:297-307 (1996) PMID:9028791
* Rugg EL et al. A mutation in the mucosal keratin K4 is associated with oral white sponge nevus. Nat Genet 11:450-2 (1995) PMID:7493030 [KRT4]
* Richard G et al. Keratin 13 point mutation underlies the hereditary mucosal epithelial disorder white sponge nevus. Nat Genet 11:453-5 (1995) PMID:7493031 [KRT13]
